Terpenoid biosynthesis in Zea mays subsp. mexicana (Mexican teosinte)

Class: Secondary metabolite biosynthesis

Member: (E)-beta-farnesene synthase, UniProt C7E5V7, EC 4.2.3.47
  (2E,6E)-farnesyl diphosphate = (E)-beta-farnesene + diphosphate [RHEA:27425] PMID:19646721
  Cofactors: Mg(2+), Co(2+), Mn(2+)
  Location: Cytoplasm
  Function: Sesquiterpene cyclase catalyzing the production of beta-farnesene and alpha-bergamotene in equal amounts from farnesyl diphosphate. Involved in indirect defense by producing volatile signals attracting natural enemies of herbivores.
